Folate biosynthesis

ModelSEED model template for mycobacteria. Each reaction is followed by the functional roles that bring it into a model.

H2O + GTP => Formamidopyrimidine nucleoside triphosphate (rxn00302; conditional)
  requires: GTP cyclohydrolase I (EC 3.5.4.16) type 1 OR GTP cyclohydrolase I (EC 3.5.4.16) type 2
H2O + Formamidopyrimidine nucleoside triphosphate <=> Formate + H+ + 2,5-Diaminopyrimidine nucleoside triphosphate (rxn03419; conditional)
  requires: GTP cyclohydrolase I (EC 3.5.4.16) type 1 OR GTP cyclohydrolase I (EC 3.5.4.16) type 2
2,5-Diaminopyrimidine nucleoside triphosphate <=> 2,5-Diamino-6-(5'-triphosphoryl-3',4'-trihydroxy-2'-oxopentyl)- amino-4-oxopyrimidine (rxn03421; conditional)
  requires: GTP cyclohydrolase I (EC 3.5.4.16) type 1 OR GTP cyclohydrolase I (EC 3.5.4.16) type 2
2,5-Diamino-6-(5'-triphosphoryl-3',4'-trihydroxy-2'-oxopentyl)- amino-4-oxopyrimidine => H2O + 7,8-Dihydroneopterin 3'-triphosphate (rxn03174; conditional)
  requires: GTP cyclohydrolase I (EC 3.5.4.16) type 1 OR GTP cyclohydrolase I (EC 3.5.4.16) type 2
7,8-Dihydroneopterin 3'-triphosphate <=> Triphosphate + 6-Pyruvoyltetrahydropterin (rxn02986; conditional)
  requires: 6-pyruvoyl tetrahydrobiopterin synthase (EC 4.2.3.12)
NADP + 6-Lactoyl-5,6,7,8-tetrahydropterin <=> NADPH + H+ + 6-Pyruvoyltetrahydropterin (rxn02985; conditional)
  requires: Sepiapterin reductase (EC 1.1.1.153) OR sepiapterin reductase (EC 1.1.1.153) OR 6-pyruvoyltetrahydropterin 2'-reductase (EC 1.1.1.220)
L-Glutamine + Chorismate <=> L-Glutamate + ADC (rxn01257; conditional)
  requires: Para-aminobenzoate synthase, amidotransferase component (EC 2.6.1.85) OR Anthranilate synthase, amidotransferase component (EC 4.1.3.27) OR Para-aminobenzoate synthase, aminase component (EC 2.6.1.85)
ATP + L-Glutamate + Tetrahydrofolate => ADP + Phosphate + H+ + THF-L-glutamate (rxn00689; conditional)
  requires: Alternative Folylglutamate Synthase OR (Folylpolyglutamate synthase (EC 6.3.2.17) AND Dihydrofolate synthase (EC 6.3.2.12))
NADH + H+ + Dihydrobiopterin <=> NAD + Tetrahydrobiopterin (rxn01313; conditional)
  requires: Dihydropteridine reductase (EC 1.5.1.34) OR 6,7-dihydropteridine reductase (EC 1.5.1.34)
NADPH + H+ + Dihydrobiopterin <=> NADP + Tetrahydrobiopterin (rxn01314; conditional)
  requires: Dihydropteridine reductase (EC 1.5.1.34) OR 6,7-dihydropteridine reductase (EC 1.5.1.34)
NADP + Tetrahydrobiopterin <=> NADPH + H+ + 6-Lactoyl-5,6,7,8-tetrahydropterin (rxn01324; conditional)
  requires: Sepiapterin reductase (EC 1.1.1.153) OR sepiapterin reductase (EC 1.1.1.153)
NADP + H4MPT <=> NADPH + H+ + 7,8-Dihydromethanopterin (rxn02430; conditional)
H2O + GTP => PPi + Precursor Z (rxn16231; gapfilling)
2 S-donor + Precursor Z <=> Molybdopterin (rxn16232; gapfilling)
ATP + NH3 + 7-Carboxy-7-carbaguanine => H2O + ADP + Phosphate + H+ + 7-Cyano-7-deazaguanine (rxn16824; gapfilling)
ATP + L-Glutamate + Dihydropteroate => ADP + Phosphate + H+ + Dihydrofolate (rxn01603; conditional)
  requires: Folylpolyglutamate synthase (EC 6.3.2.17) AND Dihydrofolate synthase (EC 6.3.2.12)
ABEE + 6-hydroxymethyl dihydropterin <=> H2O + Dihydropteroate (rxn02200; conditional)
  requires: Dihydropteroate synthase (EC 2.5.1.15)
ABEE + 2-Amino-4-hydroxy-6-hydroxymethyl-7-8-dihydropteridinediphosphate => PPi + Dihydropteroate (rxn02201; conditional)
  requires: Dihydropteroate synthase (EC 2.5.1.15)
ATP + 6-hydroxymethyl dihydropterin <=> AMP + H+ + 2-Amino-4-hydroxy-6-hydroxymethyl-7-8-dihydropteridinediphosphate (rxn02503; conditional)
  requires: 2-amino-4-hydroxy-6-hydroxymethyldihydropteridine pyrophosphokinase (EC 2.7.6.3)
Dihydroneopterin <=> Glycolaldehyde + 6-hydroxymethyl dihydropterin (rxn02504; conditional)
  requires: Dihydroneopterin aldolase (EC 4.1.2.25)
3 H2O + 7,8-Dihydroneopterin 3'-triphosphate => 3 Phosphate + 2 H+ + Dihydroneopterin (rxn03167; conditional)
  requires: Alkaline phosphatase (EC 3.1.3.1) OR Putative DHNTP pyrophosphatase
H2O + Dihydroneopterin phosphate => Phosphate + Dihydroneopterin (rxn03168; conditional)
  requires: Dihydroneopterin triphosphate pyrophosphohydolase
H2O + 7,8-Dihydroneopterin 3'-triphosphate => PPi + H+ + Dihydroneopterin phosphate (rxn03173; conditional)
  requires: Dihydroneopterin triphosphate pyrophosphohydolase OR Dihydroneopterin triphosphate pyrophosphohydolase type 2
2 S-Adenosyl-L-methionine + 2,5-Diamino-6-(5'-triphosphoryl-3',4'-trihydroxy-2'-oxopentyl)- amino-4-oxopyrimidine <=> H2O + 2 S-Adenosyl-homocysteine + 2 H+ + 6-(3'-Triphosphoryl-1'-methylglyceryl)-7-methyl-7,8-dihydrobiopterin (rxn03471; gapfilling)
ADC => Pyruvate + H+ + ABEE (rxn03841; conditional)
  requires: Aminodeoxychorismate lyase (EC 4.1.3.38)
ATP + L-Glutamate + H4MPT <=> ADP + Phosphate + H+ + tetrahydrosarcinapterin (rxn10543; conditional)
ATP + L-Glutamate => ADP + Phosphate + THF-L-glutamate (rxn15454; gapfilling)
H2O + 7,8-Dihydroneopterin 3'-triphosphate <=> H+ + Acetaldehyde + Triphosphate + 6-Carboxy-5,6,7,8-tetrahydropterin (rxn16806; gapfilling)
ATP + L-Glutamate + Tetrahydrofolate => ADP + Phosphate + H+ + Tetrahydrofolyl-[Glu](2) (rxn27860; gapfilling)